Text mining of the figure suggests these Homo sapiens genes: SCAP, ATF6, TRAF2, EBP, XBP1, ATF4, CANX, CALR, BCL2, HSPH1, AMFR, VCP

Caption: DNA microarray analysis followed by functional pathway analysis revealed unfolded protein response (UPR) pathways activated in normal human oral keratinocytes (NHOKs) by EC aerosols. (A) The canonical UPR pathway was generated with the Ingenuity Pathways Analysis (IPA) software. A number of genes of the UPR pathways such as XBP1 (X-box binding protein 1), IRE1α (inositol-requiring enzyme 1, a.k.a., endoplasmic reticulum to nucleus signaling 1), ATF4 (activating transcription factor 4), CHOP (a.k.a., DDIT3, DNA-damage-inducible transcript 3) and C/EBP were induced by EC aerosols. (B & C) TGF-β and HGF signals activated in EC aerosol-treated NHOKs.
Paper: E-cigarette aerosols induce unfolded protein response in normal human oral keratinocytes. Eoon Hye Ji, et al. J Cancer. 2019;10(27):6915-6924. PMC6909953, F2
Pathway figure: E-cigarette aerosols induce unfolded protein response in normal human oral keratinocytes
